References for The Divalent Aptamer-Functionalized Nanochannel (DAF-NC) Family (TC 1.D.244)

Huang, Y., F. Zhou, F. Jia, and N. Yang. (2023). Divalent Aptamer-Functionalized Nanochannels for Facile Detection of Cancer Cell-Derived Exosomes. Sensors (Basel) 23:.